Taf2 (MGI:MGI:2443028)
GO-CAM causal activity model. Organism: Mus musculus.

Other statements:
- Taf2 (part of transcription factor TFIID complex) [sequence orthology: PMID 14580349]